Reaction: beta-D-fructose 6-phosphate (MNXM1107898) + Carboxylic acid (MNXM739620) = D-fructose (MNXM1363862) + an acyl phosphate (MNXM1999)
Not balanced or not checked.
Compounds:
- beta-D-fructose 6-phosphate (MNXM1107898; chebi:57634), C6H11O9P, charge -2, SMILES O=P([O-])([O-])OC[C@H]1O[C@](O)(CO)[C@@H](O)[C@@H]1O
- Carboxylic acid (MNXM739620; seedM:cpd00049), CHO2*, charge 0, SMILES [*]C(=O)O[H]
- D-fructose (MNXM1363862; chebi:37721), C6H12O6, charge 0, SMILES OC[C@H]1OC(O)(CO)[C@@H](O)[C@@H]1O
- an acyl phosphate (MNXM1999; chebi:59918), CO5P*, charge -2, SMILES [*]C(=O)OP(=O)([O-])[O-]

The same reaction in each source database:
- ModelSEED: D-Fructose + Acyl phosphate = Carboxylic acid + H+ + D-fructose-6-phosphate
- ModelSEED: D-Fructose + Acyl phosphate = Carboxylic acid + H+ + beta-D-Fructose 6-phosphate

Names: acyl-phosphate:D-fructose phosphotransferase; R08406; acyl-phosphate--hexose phosphotransferase
EC numbers: 2.7.1.61 (acyl-phosphate--hexose phosphotransferase)
Source identifiers: ModelSEED rxn11915, ModelSEED rxn15733
MetaNetX MNXR150251
